Reaction: (9Z,12Z,15Z)-hexadecatrienoyl-CoA (MNXM10466) + 3 malonyl-CoA (MNXM1106093) + 3 H(+) (MNXM1) = 4 CO2 (MNXM13) + (8Z,11Z)-5-(pentadeca-8,11,14-trien-1-yl)resorcinol (MNXM5380) + 4 CoA (MNXM727276)
Mass and charge balanced.
Compounds:
- (9Z,12Z,15Z)-hexadecatrienoyl-CoA (MNXM10466; chebi:85914), C37H56N7O17P3S, charge -4, SMILES C=CC/C=C\C/C=C\CCCCCCCC(=O)SCCNC(=O)CCNC(=O)[C@H](O)C(C)(C)COP(=O)([O-])OP(=O)([O-])OC[C@H]1O[C@@H](N2C=NC3=C2N=CN=C3N)[C@H](O)[C@@H]1OP(=O)([O-])[O-]
- malonyl-CoA (MNXM1106093; chebi:57384), C24H33N7O19P3S, charge -5, SMILES CC(C)(COP(=O)([O-])OP(=O)([O-])OC[C@H]1O[C@@H](N2C=NC3=C2N=CN=C3N)[C@H](O)[C@@H]1OP(=O)([O-])[O-])[C@@H](O)C(=O)NCCC(=O)NCCSC(=O)CC(=O)[O-]
- H(+) (MNXM1; mnx:PROTON), H, charge 1, SMILES [H+]
- CO2 (MNXM13; chebi:16526), CO2, charge 0, SMILES O=C=O
- (8Z,11Z)-5-(pentadeca-8,11,14-trien-1-yl)resorcinol (MNXM5380; chebi:52680), C21H30O2, charge 0, SMILES C=CC/C=C\C/C=C\CCCCCCCC1=CC(O)=CC(O)=C1
- CoA (MNXM727276; chebi:57287), C21H32N7O16P3S, charge -4, SMILES CC(C)(COP(=O)([O-])OP(=O)([O-])OC[C@H]1O[C@@H](N2C=NC3=C2N=CN=C3N)[C@H](O)[C@@H]1OP(=O)([O-])[O-])[C@@H](O)C(=O)NCCC(=O)NCCS

The same reaction in each source database:
- MetaCyc: 3 H+ + (9Z,12Z,15Z)-hexadeca-9,12,15-trienoyl-CoA + 3 malonyl-CoA => 5-pentadecatrienyl resorcinol + 4 coenzyme A + 4 CO2
- ModelSEED: 3 H+ + 3 Malonyl-CoA + 16:3-delta9,12,15-CoA = 4 CoA + 4 CO2 + 5-pentadecatrienyl resorcinol

Names: RXN-9618.c
EC numbers: 2.3.1; 2.3.1.-
Source identifiers: MetaCyc RXN-9618, ModelSEED rxn25705
MetaNetX MNXR122902
